Amphetamines
organism not stated, Comparative Toxicogenomics Database, MeSH D000662

Amphetamines results in increased expression of:
- FOS (PMID 20298714)
